Glycogen biosynthesis in Corynebacterium glutamicum (strain ATCC 13032 / DSM 20300 / JCM 1318 / BCRC 11384 / CCUG 27702 / LMG 3730 / NBRC 12168 / NCIMB 10025 / NRRL B-2784 / 534)

Class: Glycan biosynthesis

Member: 1,4-alpha-glucan branching enzyme GlgB, gene glgB (Cgl1224), UniProt Q8NR40, EC 2.4.1.18
  Transfers a segment of a (1->4)-alpha-D-glucan chain to a primary hydroxy group in a similar glucan chain.
  Evidence for the pathway: by sequence model
Member: Glucose-1-phosphate adenylyltransferase, gene glgC (Cgl1118), UniProt Q8NRD4, EC 2.7.7.27
  alpha-D-glucose 1-phosphate + ATP + H(+) = ADP-alpha-D-glucose + diphosphate [RHEA:12120]
  Evidence for the pathway: by sequence model
